Propanoate Metabolism in Homo sapiens
Subsystem of Bordbar2011_TissueSpecific-Myocyte_MetablicNetwork (BioModels MODEL1111070002), a genome-scale metabolic model of Homo sapiens. It holds 2 reactions and 2 genes.

1. propionyl-CoA synthetase (PCOAS)
   ATP + Coenzyme A + Propionate ⇌ AMP + Propanoyl-CoA (C3:0CoA) + Diphosphate  (cytoplasm)
   Genes: NM_018677.2

2. propionyl-CoA synthetase, mitochondrial (PPSm)
   ATP + Coenzyme A + Propionate ⇌ AMP + Propanoyl-CoA (C3:0CoA) + Diphosphate  (mitochondrion)
   Genes: NM_032501.2